Reaction: ent-cassa-12,15-diene (MNXM1107104) + diphosphate (MNXM11) = ent-copalyl diphosphate (MNXM720)
Mass and charge balanced.
Compounds:
- ent-cassa-12,15-diene (MNXM1107104; chebi:50060), C20H32, charge 0, SMILES C=CC1=CC[C@@H]2[C@H](CC[C@@H]3C(C)(C)CCC[C@@]23C)[C@@H]1C
- diphosphate (MNXM11; chebi:33019), HO7P2, charge -3, SMILES [H]OP(=O)([O-])OP(=O)([O-])[O-]
- ent-copalyl diphosphate (MNXM720; chebi:58553), C20H33O7P2, charge -3, SMILES C=C1CC[C@@H]2C(C)(C)CCC[C@@]2(C)[C@@H]1CC/C(C)=C/COP(=O)([O-])OP(=O)([O-])[O-]

The same reaction in each source database:
- KEGG: ent-Copalyl diphosphate <=> ent-Cassa-12,15-diene + Diphosphate
- MetaCyc: (-)-ent-copalyl diphosphate => ent-cassa-12,15-diene + diphosphate
- Rhea: ent-copalyl diphosphate = ent-cassa-12,15-diene + diphosphate
- ModelSEED: Copalyl diphosphate = PPi + H+ + ent-Cassa-12,15-diene

Names: ent-copalyl-diphosphate diphosphate-lyase (ent-cassa-12,15-diene-forming); ent-Copalyl-diphosphate diphosphate-lyase (ent-cassa-12,15-diene-forming); OsDTC1; OsKS7; R09119; ent-cassa-12,15-diene synthase; RXN-4881.d
EC numbers: 4.2.3.28 (ent-cassa-12,15-diene synthase)
Source identifiers: KEGG R09119, MetaCyc RXN-4881, Rhea 25532, ModelSEED rxn15984, ModelSEED rxn24022
MetaNetX MNXR191356
